Ligand: adiponectin, (ADIPOQ)
Organism: Homo sapiens

Receptors in cell-cell communication lists:
- ADIPOR 1/2: listed by Kirouac 2010